Rv3740c (Putative diacyglycerol O-acyltransferase Rv3740c, P9WKA5), Mycobacterium tuberculosis H37Rv

Lipid metabolism enzyme curated in SwissLipids (SLP:000001152). Curated reactions: 2.

- hexadecan-1-ol + hexadecanoyl-CoA => hexadecyl hexadecanoate + CoA [RHEA:38168]
- di-(9Z)-octadecenoylglycerol + (9Z)-octadecenoyl-CoA => CoA + 1,2,3-tri-(9Z-octadecenoyl)-sn-glycerol [RHEA:45781]